Biochemical characterization of the tetrahydrobiopterin synthesis pathway in the oleaginous fungus Mortierella alpina
Biochemical characterization of the tetrahydrobiopterin synthesis pathway in the oleaginous fungus Mortierella alpina. Hongchao Wang, et al. Microbiology. 2011 Nov;157(Pt 11):3059-3070. PMC4811656, F1

Pathways for BH4 biosynthesis and the activity assays for GTPCH, PTPS and SR.
